monodehydroascorbate reductase (monodehydroascorbate reductase 5, MDAR5, UniProt P92947)

Organism: Arabidopsis thaliana
Cofactors: FAD
EC: 1.6.5.4

Reactions catalysed
2 monodehydroascorbate radical + Hydrogen Ion + NADH => 2 Ascorbic acid + NAD

Function
Monodehydroascorbate reductase 5 is an enzyme found in the mitochondrial matrix that catalyzes a reaction in ascorbate metabolism whereby monodehydroascorbate radical is converted into L-ascorbate. In Arabidopsis thaliana, it is encoded by several differentially genes. It requires FAD as a cofactor.